Relations of Homo sapiens LAMA3 in Comparative Toxicogenomics Database, through Pathway Commons
Pathway Commons computed the links between genes from records about chemicals. Many just mean that two genes share a chemical or a treatment in the cited papers.

LAMA3 has its expression controlled by TGFB1 [PMID 30165855].
LAMA3 is affected by 17beta-estradiol [PMID 17404688, 19619570, 25321415, 30165855, 31614463, 32145629]; 17beta-hydroxy-5alpha-androstan-3-one [PMID 29581250]; 2,3,7,8-tetrachlorodibenzodioxine [PMID 12377990, 19619570, 21215274, 22903824, 33387578]; 2-palmitoylglycerol [PMID 37199045]; 3-isobutyl-1-methyl-7H-xanthine [PMID 16997883]; 4,4'-sulfonyldiphenol [PMID 31601247]; 8-Br-cAMP [PMID 16997883]; 9-cis-retinoic acid [PMID 15982314]; Arsenic Trioxide [PMID 20458559]; Copper [PMID 30911355]; ML-7 [PMID 14691950]; N-nitrosodiethylamine [PMID 21527772]; Y-27632 [PMID 14691950]; acrolein [PMID 32699268]; adefovir pivoxil [PMID 25596134]; aflatoxin B1 [PMID 21641981, 30157460]; all-trans-4-oxoretinoic acid [PMID 15982314]; all-trans-retinoic acid [PMID 15982314, 23830798]; alpha-pinene [PMID 32699268]; benzo[a]pyrene [PMID 22316170, 22610609, 27901495]; benzo[e]pyrene [PMID 30157460]; bis(2-chloroethyl) sulfide [PMID 18095945]; bisphenol A [PMID 27685785, 31601247]; butan-1-ol [PMID 29432896]; butanal [PMID 26079696].
LAMA3 is affected by cadmium dichloride [PMID 25596134]; calcitriol [PMID 26485663]; chelator [PMID 30911355]; chloroacetaldehyde [PMID 25596134]; chloropicrin [PMID 26352163, 28476498]; cidofovir anhydrous [PMID 25596134]; cisplatin [PMID 25596134, 27392435]; clodronic acid [PMID 25596134]; cyclosporin A [PMID 20106945, 25596134]; dexamethasone [PMID 16997883]; dioxygen [PMID 25596134]; doxorubicin [PMID 37062353]; endosulfan [PMID 26615145]; formaldehyde [PMID 20655997, 27905399]; fulvestrant [PMID 31601247]; ibuprofen [PMID 25596134]; ifosfamide [PMID 25596134]; isotretinoin [PMID 15982314]; lysophosphatidic acid [PMID 15541073]; lysophosphatidylcholine [PMID 15541073]; methapyrilene [PMID 30157460]; mifepristone [PMID 17584828]; ozone [PMID 32699268]; palbociclib [PMID 22869556]; progesterone [PMID 17404688].
LAMA3 is affected by silicon dioxide [PMID 25895662]; sodium arsenite [PMID 28589171, 34032870]; sphingosine 1-phosphate [PMID 15541073]; sunitinib [PMID 31533062]; valproic acid [PMID 23179753]; volatile organic compound [PMID 32699268]; zoledronic acid [PMID 20977926, 24714768, 25596134].
LAMA3 is in a complex with LAMB3 [PMID 14681455, 17453709]; LAMC2 [PMID 14681455, 17453709].